Olfr139 (MGI:MGI:2177522)
GO-CAM causal activity model. Organism: Mus musculus.

Annotated activities:
- Or3a10 acts causally upstream of or within sensory perception of smell [sequence alignment: PMID 14611657]
- Or3a10 acts causally upstream of or within G protein-coupled receptor signaling pathway [sequence alignment: PMID 14611657]
- Or3a10 has olfactory receptor activity [sequence alignment: PMID 14611657]
Other statements:
- Or3a10 (located in membrane) [sequence alignment: PMID 14611657]